A KEGG ortholog group

Functional classification:
- KEGG Orthology (KO) > Not Included in Pathway or Brite > Unclassified: metabolism > Enzymes with EC numbers
- Enzymes > 1. Oxidoreductases > 1.16  Oxidizing metal ions > 1.16.3  With oxygen as acceptor > 1.16.3.3  this ortholog

This ortholog is manganese oxidase.
KEGG ortholog K22349
Symbol: mnxG
EC: 1.16.3.3

References:
- Geszvain K et al. Elimination of manganese(II,III) oxidation in Pseudomonas putida GB-1 by a double knockout of two putative multicopper oxidase genes. Appl Environ Microbiol 79:357-66 (2013) PMID:23124227
